# PRPF6
Organism: Homo sapiens
Identifier: O94906
Protein name: Pre-mRNA-processing factor 6

Regulation collected from pathway and interaction resources:
- ARAF (Serine/threonine-protein kinase A-Raf) acts on PRPF6 [HINT, HPRD, Lit-BM-17, PhosphoPoint, SPIKE; PMID 10848612, 12620389, 17145710]
- ATR (Serine/threonine-protein kinase ATR) acts on PRPF6 [SPIKE; PMID 17478428]
- Signalling regulators without a cited paper, each acts on PRPF6: ATM [SPIKE]
- Binding partners, no direction known: AR [CancerCellMap, HPRD, SPIKE; PMID 12039962, 16713569]; CD2BP2 [HINT, HPRD, IntAct, Lit-BM-17, SPIKE; PMID 10788320, 15840814, 17353931, 33961781, 34133714, 35271311, 38467876, 38467877, 22365833, 27173435, 17145710]; EFTUD2 [HINT, IntAct, Lit-BM-17; PMID 10788320, 16723661, 33961781, 35271311, 27173435]; IK [IntAct, Lit-BM-17; PMID 22365833]; PRPF3 [HINT, IntAct; PMID 16723661, 28781166, 33961781]; PRPF31 [HINT, IntAct, Lit-BM-17; PMID 16723661, 28781166, 30315277, 30975767, 33961781, 38658629, 38778104, 22365833]; PRPF6 [HINT, HPRD, Lit-BM-17; PMID 10848612, 16723661, 12039962]; PRPF8 [HINT, IntAct, Lit-BM-17; PMID 10788320, 16723661, 26912367, 28781166, 30315277, 30975767, 35271311, 38467876, 38467877, 38658629, 38778104, 27173435]; RNPS1 [HINT, IntAct, SPIKE; PMID 17353931, 26496610, 17145710]; SART1 [HINT, IntAct, Lit-BM-17; PMID 16723661, 28781166, 30315277, 30975767, 33961781, 38658629, 38778104]; SMARCA2 [HPRD, SPIKE; PMID 16341228, 17145710]; SNRNP200 [HINT, IntAct, Lit-BM-17; PMID 10788320, 16723661, 26912367, 30975767, 38658629, 38778104, 27173435]; SNRNP40 [HINT, IntAct, SPIKE; PMID 10788320, 17353931, 33961781, 35271311, 17145710]; SNRPB [HINT, IntAct, SPIKE; PMID 17353931, 33961781, 35271311, 17145710]; TXNL4A [HINT, IntAct, Lit-BM-17; PMID 16723661, 28781166, 30315277, 30975767, 33961781, 38658629, 38778104, 28514442]; TXNL4B [HPRD, Lit-BM-17; PMID 15161931]

Intercellular roles and location: intracellular